# 3-Pheny-2-oxopropanoyl-[pcp]
KEGG compound C23048
Also called: 3-Pheny-2-oxopropanoyl-[peptidyl carrier protein]

## Properties
- Formula: C9H7O2SR

## Reactions
- ATP + Phenylpyruvate + Peptidyl-carrier protein <=> AMP + Diphosphate + 3-Pheny-2-oxopropanoyl-[pcp] (R13510, EC 6.4.1.11)
- ATP + Phenylpyruvate + 3-Pheny-2-oxopropanoyl-[pcp] <=> AMP + Diphosphate + Polyporic acid + Peptidyl-carrier protein (R13511, EC 6.4.1.11)

## Comment
- Generic compound in reaction hierarchy

## Cross-references
- PubChem: 513131699
